MIBiG BGC0002046: lobatamide A

Organism: Gynuella sunshinyii YC6258 (NCBI taxon 1445510)
Biosynthetic class: NRPS, Type I; PKS, Trans-AT type I
Locus: CP007142.1, positions 3757939-3827497. Evidence linking the locus to the compound: Enzymatic assays
Annotation: completeness complete, quality questionable.

Compounds
- lobatamide A: C27H32N2O8, 512.2159 Da; class Aromatic polyketide; SMILES CO/N=C/C=C\C(=O)N/C=C/CC1CC(=O)OC(C)/C=C/C(O)/C(C)=C\CC2=C(C(=O)O1)C(O)=CC=C2; bioactivity: cytotoxic; structure evidence: NMR [doi:10.1002/anie.201916005]; database ids pubchem:10505925, npatlas:NPA028537

Assembly line
Module 0 on YC6258_03642 (NRPS type1): adenylation selecting glycine [Structure-based inference]
Module 1 on YC6258_03642 (PKS trans at): ketosynthase - oxidase - ACP. non-elongating
Module 2 on YC6258_03642 (PKS trans at): ketosynthase - methyltransferase - ACP. non-elongating
Module 3 on YC6258_03642 (PKS trans at): ketosynthase - ketoreductase - ACP
Module 4 on YC6258_03642, YC6258_03641 (PKS trans at): ketosynthase - dehydratase - ACP. iterative
Module 5 on YC6258_03641 (NRPS type1): condensation (LCL) - adenylation selecting glycine [Structure-based inference]
Module 6 on YC6258_03641 (PKS trans at): ketosynthase - dehydratase - ketoreductase (stereochemistry B) - ACP
Module 7 on YC6258_03641, YC6258_03640 (PKS trans at): ketosynthase - ketoreductase (stereochemistry A) - ACP
Module 8 on YC6258_03640 (PKS trans at): ketosynthase - methyltransferase - oxidase - ACP
Module 9 on YC6258_03640 (PKS trans at): ketosynthase - dehydratase - ketoreductase (stereochemistry B) - ACP
Module 10 on YC6258_03640, YC6258_03639 (PKS trans at): ketosynthase - dehydratase - ketoreductase - methyltransferase - ACP
Module 11 on YC6258_03639 (PKS trans at): ketosynthase - dehydratase - ketoreductase (stereochemistry B) - ACP
Module 12 on YC6258_03639 (PKS trans at): ketosynthase - ACP
Module 13 on YC6258_03639 (PKS trans at): ketosynthase - ketoreductase - ACP
Module 14 on YC6258_03638 (PKS trans at): ketosynthase - dehydratase - thioesterase - ACP

Genes, in cluster order
- YC6258_03634 (AJQ95670.1): methyl-accepting chemotaxis protein
- YC6258_03635 (AJQ95671.1): hypothetical Protein
- YC6258_03636 (AJQ95672.1): putative permease, DMT superfamily. predicted role: transport
- YC6258_03637 (AJQ95673.1): transcriptional regulator. predicted role: regulatory
- YC6258_03638 (AJQ95674.1): polyketide synthase modules-related protein. predicted role: biosynthetic, additional; domain order PKS_KS(Hybrid-KS) - PKS_DH2 - Thioesterase; EC 2.3.1.39
- YC6258_03639 (AJQ95675.1): polyketide synthase modules-related protein. predicted role: biosynthetic; domain order PKS_PP - PKS_KS(Trans-AT-KS) - Trans-AT_docking - PKS_DH2 - PKS_KR - PP-binding - PKS_KS(Trans-AT-KS) - Trans-AT_docking - PKS_PP - PKS_KS(Trans-AT-KS) - Trans-AT_docking - PKS_KR - PKS_PP; EC 2.3.1.39
- YC6258_03640 (AJQ95676.1): polyketide synthase modules-related protein. predicted role: biosynthetic; domain order PKS_KR - PKS_PP - PKS_KS(Trans-AT-KS) - Trans-AT_docking - cMT - ACP_beta - PKS_KS(Trans-AT-KS) - Trans-AT_docking - PKS_DH2 - PKS_KR - PKS_PP - PKS_KS(Trans-AT-KS) - Trans-AT_docking - PKS_DH2 - PKS_KR - cMT; EC 2.3.1.39
- YC6258_03641 (AJQ95677.1): polyketide synthase modules-related protein. predicted role: biosynthetic; domain order PKS_DH2 - ACP - Condensation_LCL - AMP-binding - PCP - PKS_KS(Trans-AT-KS) - Trans-AT_docking - PKS_DH2 - PKS_KR - PKS_PP - PKS_KS(Trans-AT-KS) - Trans-AT_docking
- YC6258_03642 (AJQ95678.1): polyketide synthase modules-related protein. predicted role: biosynthetic; domain order AMP-binding - PCP - PKS_KS(Trans-AT-KS) - Trans-AT_docking - PP-binding - PKS_KS(Trans-AT-KS) - Trans-AT_docking - ACP_beta - PKS_KS(Trans-AT-KS) - Trans-AT_docking - PKS_KR - PP-binding - PKS_KS(Trans-AT-KS); EC 2.3.1.39
- YC6258_03643 (AJQ95679.1): hypothetical Protein
- YC6258_03644 (AJQ95680.1): acetyltransferase
- YC6258_03645 (AJQ95681.1): hypothetical Protein
- YC6258_03646 (AJQ95682.1): adenylate kinase and related kinase
- YC6258_03647 (AJQ95683.1): putative acetyltransferase
- YC6258_03648 (AJQ95684.1): hypothetical Protein
- YC6258_03649 (AJQ95685.1): NAD-dependent protein deacetylase, SIR2 family
- YC6258_03650 (AJQ95686.1): putative phosphatase, C-terminal domain of histone macroH2A1-like protein
- YC6258_03651 (AJQ95687.1): hypothetical protein
- YC6258_03652 (AJQ95688.1): araC-type DNA-binding domain-containing protein
- YC6258_03653 (AJQ95689.1): nucleoside-diphosphate-sugar epimerase. predicted role: biosynthetic, additional; domain order NAD_binding_4; EC 5.1.3.2
- YC6258_03654 (AJQ95690.1): 2-keto-4-pentenoate hydratase/2-oxohepta-3-ene-1,7-dioic acid hydratase (catechol pathway)

References: doi:10.1002/anie.201916005